A KEGG ortholog group

Functional classification
KEGG Orthology (KO) > Brite Hierarchies > Protein families: genetic information processing > Transcription machinery
Transcription machinery > Eukaryotic type > RNA polymerase II system > Mediator complex > CDK-module

The ortholog described above: mediator of RNA polymerase II transcription subunit 13, fungi type
KEGG ortholog K15165
Symbol: SSN2, MED13

Genes in model organisms
Saccharomyces cerevisiae (budding yeast): SSN2
Schizosaccharomyces pombe (fission yeast): med13

References
Larschan E and Winston F. The Saccharomyces cerevisiae Srb8-Srb11 complex functions with the SAGA complex during Gal4-activated transcription. Mol Cell Biol 25:114-23 (2005) doi:10.1128/MCB.25.1.114-123.2005
